An enzyme

## Reaction
- 2-hydroxy-2-methylpropanal + NAD+ + H2O = 2-hydroxy-2-methylpropanoate + NADH + H+

## Reactions in KEGG
- 2-Hydroxy-2-methylpropanal + NAD+ + H2O <=> 2-Hydroxy-2-methylpropanoate + NADH + H+ (R11350)

## Substrates
- 2-hydroxy-2-methylpropanal; NAD+; H2O

## Products
- 2-hydroxy-2-methylpropanoate; NADH; H+

This enzyme is 2-hydroxy-2-methylpropanal dehydrogenase.
EC 1.2.1.98
Class: Oxidoreductases > Acting on the aldehyde or oxo group of donors > With NAD+ or NADP+ as acceptor
Systematic name: 2-hydroxy-2-methylpropanal:NAD+ oxidoreductase
Also called: mpdC (gene name)

## Comment
- This bacterial enzyme is involved in the degradation pathways of the alkene 2-methylpropene and the fuel additive tert-butyl methyl ether (MTBE), a widely occurring groundwater contaminant.

## Orthologs
- 2-hydroxy-2-methylpropanal dehydrogenase (mpdC, K20928)

## History
- EC 1.2.1.98 created 2016

## References
- Lopes Ferreira N et al. Genes involved in the methyl tert-butyl ether (MTBE) metabolic pathway of Mycobacterium austroafricanum IFP 2012. Microbiology 152:1361-74 (2006) PMID:16622053
